Toe1: innate immunity interactions
Curated in InnateDB. Organism: Mus musculus.

Complex of 12 interactors (physical association). pull down, B cell, B-lymphoma cell line, PMID 21186367